Pathway figure: TLR4 inflammatory pathway
Paper: Endarachne binghamiae Extract Ameliorates Inflammatory Responses in Macrophages Through Regulation of MAPK, NF-kB and PI3K/AKT Pathways, and Prevents Acute Lung Injury in Mice. Sang-Hoon Lee, et al. Life (Basel). 2025 Jan;15(1). PMC11766595, F9
Possible Homo sapiens genes, matched automatically to the figure's text: TRAF6, TAB2, NLRP3, LBP, TLR4, TIRAP, IRF3, ATF2, CASP1

Caption: Schematic representation of TLR4 inflammatory pathway. When LPS, bound by LBP, interacts with TLR4, phosphorylation of MAPK occurs through MyD88-dependent pathway. TAK1 and AKT phosphorylate IκB, leading to nuclear translocation of NF-κB. This process activates transcription factors such as AP-1, ATF-2, and P65 Rela in nucleus, which induce expression of inflammatory mediators including TNF-α, IL-6, iNOS, and COX-2. These mediators subsequently drive inflammatory response
